# Dyskinesia, Medication-Induced
Organism: Homo sapiens
Source: DisGeNet, disease

Members (15):
- CAT, CCK, DRD1, DRD2, DRD3, FOSB, GAD1, GCH1, GDNF, HOMER1, PDYN, PENK, RASGRF1, RGS9, TH